# N1a-N1b:*-C1b:P1a-P1a
KEGG reaction class RC02230 (atom-type changes at the reaction centre, the different atoms and the matched atoms)

Substrate-product pairs
- Ifosfamide / 2-Dechloroethylifosfamide

Reactions
- Ifosfamide <=> 2-Dechloroethylifosfamide + Chloroacetaldehyde (R08287)
